# S-adenosyl-L-methionine:3,3',4',5,7,8-hexahydroxyflavone 8-O-methyltransferase
KEGG reaction R04398

Equation
S-Adenosyl-L-methionine + Gossypetin <=> S-Adenosyl-L-homocysteine + Corniculatusin

Compounds
* S-Adenosyl-L-methionine (C00019, C15H22N6O5S)
* S-Adenosyl-L-homocysteine (C00021, C14H20N6O5S)
* Gossypetin (C04109, C15H10O8)
* Corniculatusin (C04527, C16H12O8)

Substrate-product pairs
* S-Adenosyl-L-methionine / S-Adenosyl-L-homocysteine (RC00003)
* Gossypetin / Corniculatusin (RC00392)

Enzymes
* 8-hydroxyquercetin 8-O-methyltransferase (EC 2.1.1.88)

Cross-references
* RHEA: 16596
